tpm4a (ZFIN:ZDB-GENE-040426-2185)
GO-CAM causal activity model. Organism: Danio rerio.

Annotated activities:
- tpm4a acts causally upstream of or within cardiac muscle contraction [PMID 18583338]
- tpm4a acts causally upstream of or within heart contraction [PMID 19800866]
- tpm4a acts causally upstream of or within cardiac myofibril assembly [PMID 18583338]